MNXR108665: N-acetylmuramoyl-Ala amidohydrolase

Reaction: L-alanine (MNXM1105732) + H(+) (MNXM1) + N-acetyl-D-muramate (MNXM732758) = N-Acetylmuramoyl-Ala (MNXM163857) + H2O (WATER)
Mass and charge balanced.
Compounds:
- L-alanine (MNXM1105732; chebi:57972), C3H7NO2, charge 0, SMILES C[C@H]([NH3+])C(=O)[O-]
- H(+) (MNXM1; mnx:PROTON), H, charge 1, SMILES [H+]
- N-acetyl-D-muramate (MNXM732758; chebi:28881), C11H18NO8, charge -1, SMILES CC(=O)N[C@H]1C(O)O[C@H](CO)[C@@H](O)[C@@H]1O[C@H](C)C(=O)[O-]
- N-Acetylmuramoyl-Ala (MNXM163857; keggC:C02999), C14H24N2O9, charge 0, SMILES CC(=O)N[C@@H]1[C@@H](O[C@H](C)C(=O)N[C@H](C)C(=O)O)[C@H](O)[C@@H](CO)O[C@@H]1O
- H2O (WATER; mnx:WATER), H2O, charge 0, SMILES [H]O[H]
EC numbers: 3.5.1.28 (N-acetylmuramoyl-L-alanine amidase)

The same reaction in each source database:
- KEGG R04112 (N-acetylmuramoyl-Ala amidohydrolase): N-Acetylmuramoyl-Ala + H2O <=> N-Acetylmuramate + L-Alanine
- ModelSEED rxn14346 (N-Acetylmuramoyl-Ala amidohydrolase): H2O + N-Acetylmuramoyl-Ala = L-Alanine + N-Acetylmuramate
- VMH AMAA: Water + N-Acetyl-D-muramoyl-L-alanine => L-alanine + N-Acetyl-D-muramoate
